Anthracene: biotransformation pathway (enviPath, EAWAG-BBD)

Anthracene is a persistent and toxic polycyclic hydrocarbon used in dyes, wood preservatives, coal tar and insecticides. It is commonly found at sites of gas factory pollution. The compound is considered toxic, but toxicology data specific to anthracene is uncommon, or somewhat conflicting. [http://www.ncbi.nlm.nih.gov/pubmed/11682202|Dean-Ross et al. (2001)] state that anthracene is neither genotoxic nor carcinogenic, but is a threat to the environment because of its toxicity to aquatic life, especially through photo-induced toxicity. [http://www.ncbi.nlm.nih.gov/pubmed/12867182|Ma, Zhang, and Wong (2003)] state that anthracene is a priority pollutant because it is carcinogenic, and may cause aberration and mutation in biological tissues. Anthracene biodegradation by Gram-negative and Gram-positive bacteria and numerous fungi has been reported (Cerniglia, CE, 1992. Biodegradation of Polycyclic Aromatic Hydrocarbons. Biodegradation, 3: 351-368). This pathway map is limited to bacterial metabolism of anthracene. Pseudomonas spp. strains with plasmids containing genes for naphthalene degradation were found to mineralize anthracene ([http://www.ncbi.nlm.nih.gov/pubmed/8328809|Sanseverino et al., 1993]). Bacteria initiate anthracene degradation by hydroxylation of the aromatic ring to yield cis-1,2-dihydroanthracene-1,2-diol ([http://www.ncbi.nlm.nih.gov/pubmed/14342521|Evans et al., 1965]; [http://www.ncbi.nlm.nih.gov/pubmed/1239455|Akhtar et al., 1975]; [http://www.ncbi.nlm.nih.gov/pubmed/965633|Jerina et al., 1976]). This intermediate is converted to anthracene-1,2-diol, which is cleaved at the meta position to yield 4-(2-hydroxynaph-3-yl)-2-oxobut-3-enoate ([http://www.ncbi.nlm.nih.gov/pubmed/14342521|Evans et al., 1965]). This compound may spontaneously rearrange to form 6,7-benzocoumarin or be converted to 3-hydroxy-2-naphthoate, from which degradation proceeds through 2,3-dihydroxynaphthalene to phthalate ([http://www.ncbi.nlm.nih.gov/pubmed/10653712|Annweiler et al., 2000]). This pathway has been identified in Gram-negative bacteria ([http://www.ncbi.nlm.nih.gov/pubmed/11682202|Dean-Ross et al., 2001]; [http://www.ncbi.nlm.nih.gov/pubmed/11282593|Moody et al., 2001]). Mycobacterium sp. strain LB501T can degrade 3-hydroxy-2-naphthoate acid through phthalate ([http://www.ncbi.nlm.nih.gov/pubmed/12513994|van Herwijnen et al., 2003]). The Gram-positive bacteria Rhodococcus sp. and Mycobacterium vanbaalenii PYR-1 (formerly Mycobacterium sp. strain PYR-1) also show ortho cleavage of anthracene-1,2-diol to produce 3-[(Z)-2-carboxyvinyl]-2-napthoate ([http://www.ncbi.nlm.nih.gov/pubmed/11682202|Dean-Ross et al., 2001]; [http://www.ncbi.nlm.nih.gov/pubmed/11282593|Moody et al., 2001]). M. vanbaalenii PYR-1 can produce 1-methoxy-2-hydroxyanthracene from anthracene-1,2-diol, representing a third pathway branch from this intermediate (not shown). In addition to initiating anthracene degradation by 1,2-hydroxylation, M. vanbaalenii PYR-1 can catalyze 9,10-hydroxylation of anthracene to produce anthracene-9,10-dihydrodiol, which is converted to 9,10-dihydroxyanthracene and spontaneously oxidized to 9,10-anthraquinone ([http://www.ncbi.nlm.nih.gov/pubmed/11282593|Moody et al., 2001]).

Transformation steps:
1. Anthracene (C1=CC2=C(C=C1)C=C3C=CC=CC3=C2) => cis-1,2-Dihydroanthracene-1,2-diol (C1=CC2=CC3=C(C=C2C=C1)[C@H]([C@H](C=C3)O)O)
2. Anthracene (C1=CC2=C(C=C1)C=C3C=CC=CC3=C2) => cis-9,10-Dihydroanthracene-9,10-diol (C1=CC2=C(C=C1)C(C3=C(C=CC=C3)C2O)O)
3. cis-1,2-Dihydroanthracene-1,2-diol (C1=CC2=CC3=C(C=C2C=C1)[C@H]([C@H](C=C3)O)O) => Anthracene-1,2-diol (C1=CC2=C(C=C1)C=C3C(=C2)C=CC(=C3O)O); rule bt0255-2690.4 SMIRKS [#6:9]:[#6:10]@-[C:6]([H])([#8:2][H:11])[C:5]([H])(@-[#6:7]:[#6:8])[#8:1][H:12]>>[H:12][#8:1]-[#6:5](-[#6:7]:[#6:8])=[#6:6](-[#8:2][H:11])-[#6:10]:[#6:9]
4. cis-9,10-Dihydroanthracene-9,10-diol (C1=CC2=C(C=C1)C(C3=C(C=CC=C3)C2O)O) => 9,10-Anthraquinone (C1=CC2=C(C=C1)C(=O)C3=C(C=CC=C3)C2=O)
5. Anthracene-1,2-diol (C1=CC2=C(C=C1)C=C3C(=C2)C=CC(=C3O)O) => cis-4-(2-Hydroxynaph-3-yl)-2-oxobut-3-enoate (C1=CC2=C(C=C1)C=C(C(=C2)/C=C\C(=O)C(=O)[O-])O)
6. Anthracene-1,2-diol (C1=CC2=C(C=C1)C=C3C(=C2)C=CC(=C3O)O) => 3-[(Z)-2-carboxyvinyl]-2-naphthoate (C1=CC2=C(C=C1)C=C(C(=C2)/C=C\C(=O)[O-])C(=O)[O-])
7. cis-4-(2-Hydroxynaph-3-yl)-2-oxobut-3-enoate (C1=CC2=C(C=C1)C=C(C(=C2)/C=C\C(=O)C(=O)[O-])O) => 6,7-Benzocoumarin (C1=CC2=CC3=C(C=C2C=C1)OC(=O)C=C3)
8. cis-4-(2-Hydroxynaph-3-yl)-2-oxobut-3-enoate (C1=CC2=C(C=C1)C=C(C(=C2)/C=C\C(=O)C(=O)[O-])O) => 3-Hydroxy-2-naphthoate (C1=CC2=C(C=C1)C=C(C(=C2)C(=O)[O-])O)
9. 3-Hydroxy-2-naphthoate (C1=CC2=C(C=C1)C=C(C(=C2)C(=O)[O-])O) => 2,3-Dihydroxynaphthalene (C1=CC2=C(C=C1)C=C(C(=C2)O)O); rule bt0060-4170 SMIRKS [#8-]-[#6](=O)-[c:1]1[c:12][c:11][c:10][c:9][c:8]1-[#7H2,#8H1]>>[#8]([H])-[c:8]1[c:9][c:10][c:11][c:12][c:1]1-[#8]([H])
10. 2,3-Dihydroxynaphthalene (C1=CC2=C(C=C1)C=C(C(=C2)O)O) => Phthalate (C1=CC(=C(C=C1)C(=O)[O-])C(=O)[O-])